DELE1–HRI pathway under basal and damaged conditions
Stressful situations: Molecular insights on mitochondrial quality control pathways. Sabrina Romanelli, et al. J Biol Chem. 2025 Aug;301(8). PMC12355513, F2

DELE1–HRI pathway under basal and damaged conditions. Under basal conditions, DELE1 (made up of seven tetratricopeptide (TPR) domains and a mitochondrial targeting signal (MTS)) is imported into the mitochondria through the translocase of the outer membrane (TOM) and translocase of the inner membrane (TIM23) complex. DELE1 is then rapidly degraded by the AAA+ protease LONP1. Under various stressors the DELE1-HRI integrated stress response is activated, through binding of DELE1 to the kinase HRI in the cytosol. This process can happen three ways. 1, full-length DELE1 is cleaved by the IMM-protease OMA1, resulting in the C-terminal fragment DELE1-S. DELE1-S then binds HRI to activate the kinase. 2, full-length DELE1 (L-DELE1) can bind to HRI as well to activate the kinase. 3, another protease HtrA2 can cleave DELE1. HtrA2 will change location depending on membrane polarization, under depolarized conditions, HtrA2 will cleave DELE1 in the cytosol into DELE1-S and under polarized conditions, HtrA2 will cleave DELE1 in the inner membrane space (IMS) into DELE1-VS. These different DELE1 forms (DELE1-S, DELE1-VS, and L-DELE1) bind HRI, leading to its activation and phosphorylation of eIF2α to activate the integrated stress response. Under conditions of severe damage, phosphorylated eIF2α accumulations on the mitochondria, initiating mitophagy. IMM, inner mitochondrial membrane; eIF, eukaryotic translation initiation factor

Possible Homo sapiens genes, matched automatically to the figure's text: DELE1, TPR, LONP1, HTRA2, OMA1, EIF2A
